Nicotinamide n-methyltransferase (NNMT) links nicotinamide adenine dinucleotide (NAD) and methionine metabolism during replicative senescence
Novel insights from a multiomics dissection of the Hayflick limit. Michelle Chan, et al. eLife. 2022;11:e70283. PMC8933007, F4

(A) Gene expression fold changes for the NNMT (top) in the hTERT, replicative senescence (RS), radiation induced senescence (RIS), and cell density (CD) time courses (three replicate average, each point a replicate). Heatmaps of metabolite and protein changes during replicative senescence from B (bottom-replicate average). (B) Metabolic diagram of the methionine and NAD salvage pathways. Metabolites are blue, proteins are green. Shading indicates inferred pathway direction during replicative senescence based on metabolite/protein changes in A. (C) Heatmaps of metabolite (four replicate average) and protein (three replicate average) changes with replicative senescence from B. Metabolomics data was batch corrected against hTERT samples and expressed as log2 fold change vs. PDL 25 as reference (not shown). Proteomics data expressed as log2 fold change vs. PDL 20 as reference (not shown). Significant changes (FDR adjusted p < 0.05 metabolomics, FDR adjusted p-value < 0.01 proteomics) during replicative senescence are denoted with asterisks. (D) Potential model for NNMT and metabolic regulation of chromatin state during replicative senescence.

Automatic matches of the figure's words to Homo sapiens gene names (unchecked): NNMT, AHCY, MTR, MAT2A, NAMPT, NMNAT1, BHMT, CD38
Automatic matches of the figure's words to Mus musculus gene names (unchecked): Ema, rs, fc, Nnmt, Sig, Ahcy, Mtr, Mat2a, Nampt, Nmnat1, Bhmt, Cd38
